angelicin synthase
Rhea reaction RHEA:27481

Enzyme classification: EC 1.14.14.148, angelicin synthase
Equation: (S)-columbianetin + reduced [NADPH--hemoprotein reductase] + O2 = angelicin + acetone + oxidized [NADPH--hemoprotein reductase] + 2 H2O + H(+)
Left side:
- (S)-columbianetin: CHEBI:437678; formula C14H14O4, charge 0; SMILES CC(C)(O)[C@@H]1Cc2c(ccc3ccc(=O)oc23)O1
- reduced [NADPH--hemoprotein reductase]: GENERIC:11964; reactive part FMNH2 (CHEBI:57618)
- O2 [dioxygen]: CHEBI:15379; formula O2, charge 0; SMILES O=O
Right side:
- angelicin: CHEBI:28928; formula C11H6O3, charge 0; SMILES O=c1ccc2ccc3occc3c2o1
- acetone: CHEBI:15347; formula C3H6O, charge 0; SMILES CC(C)=O
- oxidized [NADPH--hemoprotein reductase]: GENERIC:11965; reactive part FMN (CHEBI:58210)
- H(+) [hydron]: CHEBI:15378; formula H, charge 1; SMILES [H+]
- 2 x H2O [water]: CHEBI:15377; formula H2O, charge 0; SMILES O
Reaction SMILES (left to right): [H][C@@]1(C(C)(C)O)CC2=C3OC(=O)C=CC3=CC=C2O1.CC1=C(C)C=C2C(=C1)NC1=C(NC(=O)NC1=O)N2C[C@H](O)[C@H](O)[C@H](O)COP(=O)([O-])[O-].O=O>>O=C1C=CC2=C\C=C3\OC=C\C3=C\2O1.CC(C)=O.CC1=C(C)C=C2C(=C1)/N=C1/C(=O)[N-]C(=O)N=C1N2C[C@H](O)[C@H](O)[C@H](O)COP(=O)([O-])[O-].[H]O[H].[H]O[H].[H+]
Status: approved, chemically balanced.
Gene Ontology function: GO:0102995 angelicin synthase activity
Cross-references: MetaCyc RXN-9689; KEGG R09002

Enzymes curated in Swiss-Prot (1 proteins, 1 organisms):
- Pastinaca sativa (Wild parsnip) (Anethum pastinaca): CYP71AJ4, Angelicin synthase (C0SJS3; experimental; PMID:19098286)

Literature: PMID:19098286
